Category: Cholangiocarcinoma cells
Organism: Homo sapiens
Source: Vesiclepedia, tissue

Members (42):
- ACTB, ACTBL2, ALB, ANXA1, ANXA2, APOB, ARRDC1, ATP1A1, BSG, CLTC, EEF2, EPCAM, FN1, GAPDH, HLA-A, HSP90AA1, HSPA8, IGSF8, ITGA2, ITGA3, ITGA6, ITGB1, ITGB4, JUP, KPNB1, LAMC1, LGALS3BP, MFGE8, MVP, PDCD6IP, PKM, PTGFRN, SLC1A5, SLC3A2, TACSTD2, THBS1, TINAGL1, TPP2, TUBA1B, UBA1, VCP, VTN